A KEGG ortholog group

This ortholog is Enterococcus phage HNH endonuclease.
KEGG ortholog K27560
